Organism: Homo sapiens

Complexes listed under this subunit:
- [this subunit] x2 [PDB; PDB:8w6c, PDB:8w6g, PDB:8w6d]

Subunit: SLC13A2